SynGO synapse annotation of Camk2a
Organism: Rattus norvegicus
Type: Gene Ontology causal activity model
Rationale: The paper characterizes the localization of Calcium /Calmodulin kinase II beta and alpha in isolated post-synaptic density fractions. Figure 8 presents a quantification of the immunogold labeling as a function of age. Substantial labeling densities are present for both isoforms. Table 2 presents the summary of the immunogold labeling quantifications. Figure 1 presents the antibodies used. For all experiments, a negative control was made in the absence of primary antibody. The small amount of non-specific labeling was quantified and subtracted as background. Figure S1 presents western blots for each of the antibodies. A single band is seen for the CaMKII alpha and beta, however, the blots are cropped so specificity evaluation is difficult. 10/8/2017 Pim - The isolated also contain NMDAR subunits so in ference to the cytoplasmic part of the PSD is not valid.. Experimental description: Subcellular fractions enriched in postsynaptic densities were obtained from rat brains by using a slightly modified version of the protocol developed by Cohen et al. (1977).

Annotated activities:
1. activity of Camk2a [cell fractionation, electron microscopy, immunodetection assay: PMID 20878786]
   occurs in: postsynaptic density (part of forebrain) [PMID 20878786]

Gene products: Camk2a